Curated chemical-gene interactions, Comparative Toxicogenomics Database
Organism: organism not stated

Effects on cell and tissue processes:
- the compound inhibits the reaction [Pseudechis venom results in decreased blood coagulation], in Plasma (PMID 35788045)
- the compound results in decreased response to anticoagulant, in Plasma (PMID 35788045)
- [the compound results in decreased response to anticoagulant] which results in decreased susceptibility to Pseudechis venom, in Plasma (PMID 35788045)

Compound: varespladib (MeSH C117948)
